3-(8-amino-1-(2-phenylquinolin-7-yl)imidazo(1,5-a)pyrazin-3-yl)-1-methylcyclobutanol
Homo sapiens, Comparative Toxicogenomics Database, MeSH C551528

3-(8-amino-1-(2-phenylquinolin-7-yl)imidazo(1,5-a)pyrazin-3-yl)-1-methylcyclobutanol results in decreased expression of protein:
- HLA-G, MKI67, TFRC, TP63 (PMID 35503735)

3-(8-amino-1-(2-phenylquinolin-7-yl)imidazo(1,5-a)pyrazin-3-yl)-1-methylcyclobutanol results in decreased activity of protein:
- IGF1R (PMID 35503735)

Interactions in context:
- 3-(8-amino-1-(2-phenylquinolin-7-yl)imidazo(1,5-a)pyrazin-3-yl)-1-methylcyclobutanol affects the reaction [Copper Sulfate results in increased phosphorylation of AKT1 protein] (PMID 24933099)
- 3-(8-amino-1-(2-phenylquinolin-7-yl)imidazo(1,5-a)pyrazin-3-yl)-1-methylcyclobutanol inhibits the reaction [INS protein results in increased phosphorylation of AKT1 protein] (PMID 24535192, 24933099)
- 3-(8-amino-1-(2-phenylquinolin-7-yl)imidazo(1,5-a)pyrazin-3-yl)-1-methylcyclobutanol inhibits the reaction [INS protein affects the localization of FOXO1 protein] (PMID 24933099)

Effects on cell and tissue processes:
- 3-(8-amino-1-(2-phenylquinolin-7-yl)imidazo(1,5-a)pyrazin-3-yl)-1-methylcyclobutanol results in increased cell death, in Trophoblasts, Organoids (PMID 35503735)
- 3-(8-amino-1-(2-phenylquinolin-7-yl)imidazo(1,5-a)pyrazin-3-yl)-1-methylcyclobutanol promotes the reaction [palbociclib results in decreased cell population proliferation], in Pancreas, Cell Line, Tumor (PMID 24986516)
- 3-(8-amino-1-(2-phenylquinolin-7-yl)imidazo(1,5-a)pyrazin-3-yl)-1-methylcyclobutanol results in decreased cell population proliferation, in Pancreas, Cell Line, Tumor (PMID 24986516)
- palbociclib promotes the reaction [3-(8-amino-1-(2-phenylquinolin-7-yl)imidazo(1,5-a)pyrazin-3-yl)-1-methylcyclobutanol results in decreased cell population proliferation], in Pancreas, Cell Line, Tumor (PMID 24986516)
